caffeoylglucarate biosynthesis

Source: MetaCyc pathway diagram

Identifier: PWY-6673

Processes:
1. trans-5-O-caffeoyl-D-quinate + D-glucarate => L-quinate + 2-O-caffeoylglucarate
   catalysed by: chlorogenic acid:glucaric acid O-caffeoyltransferase; chlorogenate-dependent caffeoyltransferase
2. ATP + coenzyme A + trans-caffeate => trans-caffeoyl-CoA + AMP + diphosphate
   catalysed by: caffeate-CoA ligase; FerA; 4-coumarate--CoA ligase 1; 4-coumarate coenzyme A ligase 1; cinnamate:CoA ligase [peroxisome]; 4CL2
3. trans-caffeoyl-CoA + L-quinate => coenzyme A + trans-5-O-caffeoyl-D-quinate
   catalysed by: hydroxycinnamoyl-CoA: shikimate/quinate hydroxycinnamoyltransferase; CcHCT; hydroxycinnamoyl CoA quinate transferase
